Histidine metabolism in Ogataea polymorpha
Subsystem of hanpo-GEM, a genome-scale metabolic model of Ogataea polymorpha. It holds 20 reactions and 16 genes.

1. aldehyde dehydrogenase (3-aminopropanal, NAD), EC 1.2.1.3
   3-aminopropanal + H2O + NAD -> beta-alanine + 2 H+ + NADH  (cytoplasm)
   Genes: Hanpo2_16764 or Hanpo2_50694 or Hanpo2_92047 or Hanpo2_92307 or Hanpo2_94101 or Hanpo2_98060 or OLD_rhto_RHTO0S_21e01882g
   Evidence: PMID 12586697

2. aldehyde dehydrogenase (acetaldehyde, NADP), EC 1.2.1.4
   acetaldehyde + H2O + NADP(+) -> acetate + 2 H+ + NADPH  (cytoplasm)
   Genes: Hanpo2_16609 or Hanpo2_16764 or Hanpo2_50694 or Hanpo2_92047 or Hanpo2_92307 or Hanpo2_94101
   Evidence: PMID 15256563

3. aldehyde dehydrogenase (acetylaldehyde, NAD), EC 1.2.1.5
   acetaldehyde + H2O + NAD -> acetate + 2 H+ + NADH  (mitochondrion)
   Genes: Hanpo2_16764 or Hanpo2_50694 or Hanpo2_92047 or Hanpo2_92307 or Hanpo2_94101
   Evidence: PMID 15256563

4. aldehyde dehydrogenase (acetylaldehyde, NADP), EC 1.2.1.5
   acetaldehyde + H2O + NADP(+) -> acetate + 2 H+ + NADPH  (mitochondrion)
   Genes: Hanpo2_16609 or Hanpo2_16656 or Hanpo2_16764 or Hanpo2_50694 or Hanpo2_92047 or Hanpo2_92307 or Hanpo2_94101
   Evidence: PMID 15256563

5. aldehyde dehydrogenase (indole-3-acetaldehyde, NAD), EC 1.2.1.5
   H2O + indol-3-ylacetaldehyde + NAD -> 2 H+ + indole-3-acetate + NADH  (mitochondrion)
   Genes: Hanpo2_16764 or Hanpo2_50694 or Hanpo2_92047 or Hanpo2_92307 or Hanpo2_94101

6. aldehyde dehydrogenase (indole-3-acetaldehyde, NADP), EC 1.2.1.4
   H2O + indol-3-ylacetaldehyde + NADP(+) -> 2 H+ + indole-3-acetate + NADPH  (cytoplasm)
   Genes: Hanpo2_16609 or Hanpo2_16764 or Hanpo2_50694 or Hanpo2_92047 or Hanpo2_92307 or Hanpo2_94101

7. aldehyde dehydrogenase (indole-3-acetaldehyde, NADP), EC 1.2.1.5
   H2O + indol-3-ylacetaldehyde + NADP(+) -> 2 H+ + indole-3-acetate + NADPH  (mitochondrion)
   Genes: Hanpo2_16609 or Hanpo2_16656 or Hanpo2_16764 or Hanpo2_50694 or Hanpo2_92047 or Hanpo2_92307 or Hanpo2_94101
   Evidence: PMID 9675847

8. aldehyde dehydrogenase (phenylacetaldehyde, NAD), EC 1.2.1.3
   H2O + NAD + phenylacetaldehyde -> 2 H+ + NADH + phenylacetic acid  (cytoplasm)
   Genes: Hanpo2_16764 or Hanpo2_50694 or Hanpo2_92047 or Hanpo2_92307 or Hanpo2_94101
   Evidence: PMID 8801420

9. Aminobutyraldehyde dehydrogenase, EC 1.2.1.5
   4-aminobutanal + H2O + NAD -> gamma-aminobutyrate + 2 H+ + NADH  (mitochondrion)
   Genes: Hanpo2_16764 or Hanpo2_50694 or Hanpo2_92047 or Hanpo2_92307 or Hanpo2_94101

10. ATP phosphoribosyltransferase, EC 2.4.2.17
   ATP + PRPP -> 5-phosphoribosyl-ATP + diphosphate  (cytoplasm)
   Genes: Hanpo2_84904

11. phosphoribosyl-ATP pyrophosphatase, EC 1.1.1.23, 3.5.4.19, 3.6.1.31
   5-phosphoribosyl-ATP + H2O -> 1-(5-phosphoribosyl)-5'-AMP + diphosphate + H+  (cytoplasm)
   Genes: Hanpo2_85162

12. phosphoribosyl-AMP cyclohydrolase, EC 1.1.1.23, 3.5.4.19, 3.6.1.31
   1-(5-phosphoribosyl)-5'-AMP + H2O -> 1-(5-phospho-D-ribosyl)-5-[(5-phospho-D-ribosylamino)methylideneamino]imidazole-4-carboxamide  (cytoplasm)
   Genes: Hanpo2_85162
   Evidence: PMID 7049842

13. 1-(5-phosphoribosyl)-5-[(5-phosphoribosylamino)methylideneamino)imidazole-4-carboxamide isomerase, EC 5.3.1.16
   1-(5-phospho-D-ribosyl)-5-[(5-phospho-D-ribosylamino)methylideneamino]imidazole-4-carboxamide -> 5-[(5-phospho-1-deoxy-D-ribulos-1-ylamino)methylideneamino]-1-(5-phospho-D-ribosyl)imidazole-4-carboxamide  (cytoplasm)
   Genes: Hanpo2_76992

14. Imidazole-glycerol-3-phosphate synthase, EC 2.4.2.-, 4.1.3.-
   5-[(5-phospho-1-deoxy-D-ribulos-1-ylamino)methylideneamino]-1-(5-phospho-D-ribosyl)imidazole-4-carboxamide + L-glutamine -> AICAR + D-erythro-1-(imidazol-4-yl)glycerol 3-phosphate + H+ + L-glutamate  (cytoplasm)
   Genes: Hanpo2_94646

15. imidazoleglycerol-phosphate dehydratase, EC 4.2.1.19
   D-erythro-1-(imidazol-4-yl)glycerol 3-phosphate -> 3-(imidazol-4-yl)-2-oxopropyl dihydrogen phosphate + H2O  (cytoplasm)
   Genes: Hanpo2_5846

16. histidinol-phosphate transaminase, EC 2.6.1.9
   3-(imidazol-4-yl)-2-oxopropyl dihydrogen phosphate + L-glutamate -> 2-oxoglutarate + L-histidinol phosphate  (cytoplasm)
   Genes: Hanpo2_102119

17. histidinol-phosphatase, EC 3.1.3.15
   H2O + L-histidinol phosphate -> L-histidinol + phosphate  (cytoplasm)
   Genes: Hanpo2_75409

18. histidinol dehydrogenase, EC 1.1.1.23, 3.5.4.19, 3.6.1.31
   H2O + L-histidinol + 2 NAD -> 3 H+ + L-histidine + 2 NADH  (cytoplasm)
   Genes: Hanpo2_85162

19. acetaldehyde dehydrogenase, EC 1.2.1.3
   acetaldehyde + H2O + NAD -> acetate + H+ + NADH  (cytoplasm)
   Genes: Hanpo2_16609 or Hanpo2_16656 or Hanpo2_16764 or Hanpo2_50694 or Hanpo2_92047 or Hanpo2_92307 or Hanpo2_94101 or Hanpo2_98060 or OLD_rhto_RHTO0S_21e01882g

20. raffinose invertase, EC 5.3.1.16
   raffinose -> D-fructose + melibiose  (extracellular)
   Genes: Hanpo2_76992
   Evidence: PMID 4967422

Genes: Hanpo2_76992, Hanpo2_16764, Hanpo2_50694, Hanpo2_92047, Hanpo2_92307, Hanpo2_94101, Hanpo2_98060, OLD_rhto_RHTO0S_21e01882g, Hanpo2_16609, Hanpo2_16656, Hanpo2_84904, Hanpo2_85162, Hanpo2_75409, Hanpo2_102119, Hanpo2_94646, Hanpo2_5846